FOS: pathway-derived functional interactions
Reactome functional interaction network. Organism: Homo sapiens.

FOS acts on [activation, expression control] FOSL1, FOSL2.
FOS acts on [expression control, same complex, same reaction, shared input] ETS1, SMAD3, SMAD4, SP1.
FOS acts on [expression control] ABLIM3, ACTL6A, ADAM9, AFF1, AKAP8L, ANKRD1, ANOS1, ANXA1, ANXA2, APEX1, APOE, ARID4A, ATXN1, AXL, BAZ1B, BCAS3, BCL10, BLOC1S3, BMAL1, CA2, CALR, CAMTA1, CAPN2, CARD8, CAV1, CCL5, CCND1, CCNL2, CCR7, CD40LG, CD69, CDK4, CDK5, CDKN1A, CGGBP1, CHD6, CNOT3, COL1A2, COL6A1, CREB3L2, CSRNP1, CXCL8, CXCR4, DAB2, DCN, DNM2, DOT1L, DPYSL3, DUSP1, DVL2, EAF2, ECD, EDN1, EIF4A1, ELN, ELP4, ENC1, EPM2AIP1, ERBB3, ERCC1, ERCC2, ETV5, FABP3, FANK1, FAS, FHL2, FOXA2, FOXL1, GATAD2A, GATAD2B, GBA1, GGT5, GLO1, GOT1, GSTP1, GUCY2C, HBP1, HCLS1, HLA-DRA, HLF, HLTF, HMGA1, HNF1A, HOMEZ, HSPA1B, HSPA5, IFI16, IGFBP5, IKZF3, IL12B, IL1RL1, IL1RN, IL2, IL3, ILF2, ING1, INSIG2, IRF2, IRF2BP2, IRF4, ITGA5, ITGB5, JUP, KAT5, KAT6B, KDM4B, KDM5B, KHSRP, KLF1, KMT2A, KRT16, KRT6A, LIMS1, LMNA, LMO7, LOX, LPIN1, LRCH4, LRG1, LTBP2, MAFK, MAP2K3, MMP13, MMP2, MMP3, MSR1, MT1A, MTOR, MTR, NFATC2IP, NIBAN2, NOP53, NOTCH3, NQO1, NR0B2, NTS, NUMB, P4HB, PARP4, PCLAF, PDHA1, PENK, PHGDH, PKM, PMF1, PPIA, PPP1R13L, PPP1R15A, PRKACA, PRMT1.
FOS acts on [expression control] PTBP1, PTGDS, PTGER4, QKI, RBM4, RBPJ, RFX1, RNASE4, RTN4, RUVBL1, S100A10, SDCBP2, SELL, SEMA3A, SFPQ, SFRP1, SHC1, SIN3A, SLC19A1, SLC25A25, SLC39A5, SLC40A1, SP2, SPI1, SPRR3, SRR, STK40, SUB1, TCERG1, TCF19, TGFB1, TGFBR2, THBS1, TIMP1, TNFAIP6, TNFRSF1A, TOP2A, TOX4, TPM1, TPP1, TRIB1, TSHB, USP20, VGLL4, WWC2, XAB2, YBX1, ZBTB3, ZKSCAN2, ZNF138, ZNF143, ZNF280D, ZNF436, ZNF438, ZNF555, ZNF564, ZNF574, ZNF595, ZNF687, ZNF689, ZNF691, ZNF718, ZNF76, ZNF77, ZNF774, ZNF775, ZNF8, ZSWIM6.
FOS acts on and is acted on by [activation, expression control, same reaction] ELK1.
FOS acts on and is acted on by [expression control, same complex, shared input] TP53.
FOS acts on and is acted on by [expression control] ELK3, ETV4.
FOS acts on and is inhibited (-) by [activation, expression control, inhibition, shared input] CREM.
FOS acts on and is inhibited (-) by [activation, inhibition, same complex, same reaction, shared input] NR3C1.
FOS acts on and is inhibited (-) by [activation, inhibition, same reaction] EGR2, EGR3, STAT4.
FOS acts on and is inhibited (-) by [activation, inhibition, shared input] BATF3, FOXP3, PPARG.
FOS acts on and is inhibited (-) by [activation, inhibition] HDAC1, KCNIP3, MAPK9, NFIA, NFIB, NFIC, RNF128.
FOS inhibits (-) and is acted on by [activation, expression control, inhibition, same complex, shared input] ATF2.
FOS is acted on by [activation, catalysis, same reaction] MAPK1, MAPK3.
FOS is acted on by [activation] BTK, ILK, LPAR1, LPAR2, LPAR3, MAPK8, NKD1, SDC2, STAT5A, TNFRSF11A.
FOS is acted on by [catalysis] MAPK11, MAPK13, RPS6KA2, RPS6KA6.
FOS is acted on by [expression control, same complex, same reaction, shared input] EP300, ESR1.
FOS is acted on by [expression control, same complex, shared input] ETS2, JUND.
FOS is acted on by [expression control, same reaction] ARNT, CREB1, SRF, STAT3.
FOS is acted on by [expression control] ATF1, BCL6, ELK4, ESR2, FLI1, KAT2A, NFKB1, SMARCA4, STAT1, TAF7.
FOS is functionally linked, without direction, to [activation, expression control, inhibition, same complex, same reaction, shared input] JUN.
FOS is functionally linked, without direction, to [same complex, same reaction, shared input] FOXA1, GATA2, GATA3, POU2F1, TRIP6.
FOS is functionally linked, without direction, to [same complex, shared input] BAG1, CEBPA, COPS5, CRTC1, CTNNB1, H3-3A, H3C1, H3C15, H4C1, JUNB, NFE2L2, TCF7L2.
FOS is functionally linked, without direction, to [same reaction] CEBPB, CREBBP, EGR1, ELF1, HIF1A, IFNA1, IFNA10, IFNA14, IFNA16, IFNA17, IFNA2, IFNA21, IFNA4, IFNA5, IFNA6, IFNA7, IFNA8, IFNAR1, IFNAR2, MEF2D, POLR2, PRKCQ, RELA, SMAD2, TBX21, TNFSF11.
FOS is inhibited by (-) [inhibition, same complex, shared input] NFATC1, NFATC2, NFATC3.
FOS is inhibited by (-) [inhibition] FCER1A, FCER1G, HOXA7, IGHE, IRF9, LYN, MS4A2, NOTCH1, SYK.